# PTS enzyme I (Phosphoenolpyruvate synthase, ppsA, UniProt Q02KR1)

Organism: Pseudomonas aeruginosa UCBPP-PA14
EC: 2.7.9.2
Copies in the complex: 2

## Function
Catalyzes the phosphorylation of pyruvate to phosphoenolpyruvate.